# Deleted entry
EC 2.3.1.104
Class: Transferases > Acyltransferases > Transferring groups other than aminoacyl groups

## Comment
- Deleted entry: 1-alkenylglycerophosphocholine O-acyltransferase. The activity is covered by EC 2.3.1.25, plasmalogen synthase

## History
- EC 2.3.1.104 created 1989, deleted 2013
